APBA2 (amyloid beta (A4) precursor protein-binding, family A, member 2)
Signalling relations curated in SPIKE. Organism: Homo sapiens.

Interacts with: LRP2 (IP) [PMID 16713569]; APP (Y2H) [PMID 11517249]; CLSTN1 (IP) [PMID 17332754]